# Plerixafor Drug Metabolism (SMP0130894, PW132562)

Organism: Homo sapiens
Category: Metabolic

## Proteins
Solute carrier organic anion transporter family member 1B1 (SLCO1B1, Q9Y6L6)

## Compounds and other labels in the diagram
Liver; Plerixafor

## Description
Plerixafor is a drug that is not metabolized by the human body as determined by current research and biotransformer analysis. Plerixafor passes through the liver and is then excreted from the body mainly through the kidney.

## References
PMID 29126136, PMID 10358072, PMID 10601278, PMID 10644574